Other reactions (part 18 of 36)

ModelSEED model template for human. Each reaction is followed by the functional roles that bring it into a model.

Heparan-sulfate-D-glucuronate <=> Heparan-sulfate-L-iduronate (rxn18978; gapfilling)
Trans-D2-decenoyl-ACPs <=> Cis-delta-3-decenoyl-ACPs (rxn18982; gapfilling)
Maltodextrins <=> MALTOOLIGOSYLTREHALOSE (rxn18987; gapfilling)
5'-Phosphoribosyl-4-carboxy-5-aminoimidazole => H+ + 5-carboxyamino-1-(5-phospho-D-ribosyl)imidazole (rxn18988; gapfilling)
Negatively-super-coiled-DNAs <=> Relaxed-DNAs (rxn18990; gapfilling)
ATP + L-Aspartate + ASX-tRNAs <=> PPi + AMP + H+ + ASPARTYL-ASX-TRNAS (rxn18994; gapfilling)
ATP + L-Glutamate + GLX-tRNAs <=> PPi + AMP + H+ + GLUTAMYL-GLX-TRNAS (rxn18995; gapfilling)
ATP + L-Lysine + PYL-tRNA <=> PPi + AMP + H+ + Lysyl-PYL-tRNAs (rxn18996; gapfilling)
ATP + Carboxylates + General-Protein-Substrates <=> PPi + AMP + Acyl-protein-thioesters (rxn18998; gapfilling)
ATP + Adenosylcobyric acid + 1-Aminopropan-2-ol => ADP + Phosphate + H+ + Adenosyl cobinamide (rxn19001; gapfilling)
ATP + D-Aspartate + GlcNAc-(1->4)-MurNAc(oyl-L-Ala-gamma-D-Glu-L-Lys-D-Ala-D-Ala)-diphosphoundecaprenol => ADP + Phosphate + H+ + N-acetylmuramoyl-L-alanyl-D-glutamyl-N-(beta-D-asparatyl)-L-lysyl-D-alanyl-D-alanine-diphosphoundecaprenyl-N-acetylglucosamine (rxn19002; gapfilling)
ATP + L-Tyrosine + Detyrosinated-alpha--tubulins <=> ADP + Phosphate + Alpha-tubulins (rxn19003; gapfilling)
ATP + 2 L-Amino-Acids <=> ADP + Phosphate + H+ + L-Aminoacyl-L-Amino-Acids (rxn19005; gapfilling)
ATP + L-Aspartate + Cyanophycin <=> ADP + Phosphate + Cyanophycin-aspartate (rxn19006; gapfilling)
ATP + L-Arginine + Cyanophycin-aspartate <=> ADP + Phosphate + Cyanophycin (rxn19007; gapfilling)
ATP + BIOT + Apo-Propionyl-CoA-CO2-ligases <=> PPi + AMP + H+ + Propionyl-CoA-CO2-ligases (rxn19008; gapfilling)
ATP + BIOT + apo-Transcarboxylases <=> PPi + AMP + holo-Transcarboxylases (rxn19012; gapfilling)
H2O + ATP + L-Glutamine + L-aspartyl-tRNAAsn <=> ADP + Phosphate + L-Glutamate + 2 H+ + Charged-ASN-tRNAs (rxn19013; gapfilling)
H2O + ATP + L-Glutamine + L-glutamyl-tRNAGln <=> ADP + Phosphate + L-Glutamate + H+ + Charged-GLN-tRNAs (rxn19014; gapfilling)
6-Phospho-D-gluconate + NAD-P-OR-NOP <=> CO2 + D-Ribulose5-phosphate + NADH-P-OR-NOP (rxn19016; gapfilling)
9-Fluorenol + 2 NAD-P-OR-NOP <=> 9-Fluorenone + 2 NADH-P-OR-NOP (rxn19019; gapfilling)
CDP-abequose + D-Mannosyl-L-rhamnosyl-D-galactose-1-diphospholipid <=> H+ + CDP + D-abequosyl-D-mannosyl-L-rhamnosyl-D-galactose-1-diphospholipid (rxn19022; gapfilling)
Acetate + Saturated-Fatty-Acyl-CoA <=> Acetyl-CoA + Fatty-Acids (rxn19023; gapfilling)
2-Oxoglutarate + N6-acetyl-L-lysine <=> L-Glutamate + 2-Oxo-6-acetamidocaproate (rxn19024; gapfilling)
NADP + DIOH-ISOVALERATE <=> NADPH + H+ + (S)-2-Acetolactate (rxn19027; gapfilling)
Acetone cyanhydrin <=> HCN + Acetone (rxn19028; gapfilling)
H2O + Acetic-Esters <=> Acetate + H+ + Alcohols (rxn19032; gapfilling)
Acetyl-CoA + Corrinoid-Fe-S-proteins <=> CoA + CO + Methylated-corrinoid-Fe-S-Proteins (rxn19033; gapfilling)
CoA + GTP + Carboxylates <=> Phosphate + GDP + H+ + ACYL-COA (rxn19036; gapfilling)
Neu5Ac <=> Pyruvate + N-acetyl-beta-D-mannosamine (rxn19038; gapfilling)
NADP + ACYL-COA <=> NADPH + H+ + D2-ENOYL-COA (rxn19043; gapfilling)
NADPH + H+ + (2E)-docosenoyl-CoA => NADP + Behenoyl-CoA (rxn19044; gapfilling)
NADPH + H+ + (2E)-arachidoenoyl-CoA => NADP + Icosanoyl-CoA (rxn19046; gapfilling)
NADPH + H+ + (2E)-cerotenoyl-CoA => NADP + cerotoyl-CoA (rxn19047; gapfilling)
O2 + ACYL-COA <=> H2O2 + TRANS-D2-ENOYL-COA (rxn19049; gapfilling)
O2 + Octanoyl-CoA => H2O2 + (2E)-Octenoyl-CoA (rxn19050; gapfilling)
ATP + ACP + Long-Chain-Fatty-Acids <=> PPi + AMP + Long-Chain-Acyl-ACPs (rxn19053; gapfilling)
H2O + O-Acyl-L-Carnitines <=> Carnitine + Fatty-Acids (rxn19055; gapfilling)
ETF-Oxidized + Saturated-Fatty-Acyl-CoA <=> ETF-Reduced + TRANS-D2-ENOYL-COA (rxn19056; gapfilling)
ATP + CoA + CPD66-39 <=> PPi + AMP + Saturated-Fatty-Acyl-CoA (rxn19057; gapfilling)
ATP + CPD-504 <=> ADP + H+ + ACYL-SN-GLYCEROL-3P (rxn19065; gapfilling)
Acyl-[acyl-carrier protein] + 2-ACYL-GPE <=> ACP + L-1-PHOSPHATIDYL-ETHANOLAMINE (rxn19066; gapfilling)
CTP + CPD-1119 <=> PPi + CPD-189 (rxn19068; gapfilling)
H2O + Acyl-Phosphates <=> Phosphate + Carboxylates (rxn19069; gapfilling)
H2O + Adenosine <=> Adenine + RIBOSE (rxn19072; gapfilling)
AMP + 2 H+ + Sulfite + Acceptor <=> APS + Donor-H2 (rxn19074; gapfilling)
H2O + CPD-557 <=> ADPribose + Protein-L-Arginines (rxn19076; gapfilling)
ADP + Red-Thioredoxin => H2O + dADP + Ox-Thioredoxin (rxn19077; gapfilling)
CoA + 2-amino-4-ketopentanoate <=> Acetyl-CoA + D-Alanine (rxn19080; gapfilling)
L-Alanine + 2-Oxo-carboxylates <=> Pyruvate + L-Amino-Acids (rxn19081; gapfilling)
ATP + L-Alanine + ALA-tRNAs <=> PPi + AMP + H+ + Charged-ALA-tRNAs (rxn19082; gapfilling)
H+ + Charged-ALA-tRNAs + L-1-PHOSPHATIDYL-GLYCEROL <=> 3-O-L-Alanyl-1-O-phosphatidylglycerol + ALA-tRNAs (rxn19084; gapfilling)
NAD + Primary-Alcohols <=> NADH + H+ + Aldehydes (rxn19086; gapfilling)
Alcohols + NAD-P-OR-NOP <=> H+ + Aldehydes + NADH-P-OR-NOP (rxn19088; gapfilling)
NADPH + H+ + 3-Hexenal <=> NADP + 3-Hexenol (rxn19089; gapfilling)
NAD + 3-Hexenol <=> NADH + H+ + 3-Hexenal (rxn19090; gapfilling)
NADPH + H+ + (E)-2-penten-1-al <=> NADP + (E)-2-pentenol (rxn19091; gapfilling)
NADP + Alcohols <=> NADPH + H+ + Aldehydes (rxn19096; gapfilling)
Acetyl-CoA + Alcohols <=> CoA + Acetic-Esters (rxn19097; gapfilling)
O2 + Primary-Alcohols <=> H2O2 + Aldehydes (rxn19098; gapfilling)
O2 + 1-eicosanol => H2O2 + eicosanal (rxn19102; gapfilling)
O2 + 1-tetradecanol => H2O2 + tetradecanal (rxn19106; gapfilling)
3-phosphoadenylylsulfate + Alcohols <=> Adenosine 3-5-bisphosphate + H+ + Organo-Sulfates (rxn19109; gapfilling)
H2O + Aldehydes + NAD-P-OR-NOP <=> H+ + Carboxylates + NADH-P-OR-NOP (rxn19110; gapfilling)
H2O + NAD + 2-trans,6-trans-Farnesal <=> NADH + 2 H+ + Farnesoic acid (rxn19111; gapfilling)
H2O + NAD + hexacosanal <=> NADH + 2 H+ + hexacosanoate (rxn19112; gapfilling)
H2O + NAD + octacosanal <=> NADH + 2 H+ + montanate (rxn19113; gapfilling)
H2O + NAD + triacontanal <=> NADH + 2 H+ + melissate (rxn19114; gapfilling)
H2O + NADP + L-Lactaldehyde <=> NADPH + 2 H+ + L-Lactate (rxn19115; gapfilling)
H2O + NADP + Aldehydes <=> NADPH + H+ + Carboxylates (rxn19116; gapfilling)
H2O + O2 + Aldehydes <=> H2O2 + Carboxylates (rxn19117; gapfilling)
H2O + O2 + Acetaldehyde => H2O2 + Acetate + H+ (rxn19118; gapfilling)
H2O + O2 + Heptanal => H2O2 + H+ + HPA (rxn19119; gapfilling)
H2O + NAD + Aldehydes <=> NADH + H+ + Carboxylates (rxn19121; gapfilling)
NADP + D-glucitol 6-phosphate <=> NADPH + H+ + beta-D-Glucose 6-phosphate (rxn19126; gapfilling)
beta D-Galactose <=> alpha-D-Galactose (rxn19128; gapfilling)
Acceptor + Primary-Alcohols <=> Aldehydes + Donor-H2 (rxn19131; gapfilling)
O2 + FMNH2 + Aldehydes <=> H2O + FMN + hn + Carboxylates (rxn19132; gapfilling)
H2O + 1-Alkyl-2-acetyl-sn-glycero-3-phosphates <=> Phosphate + 1-Alkyl-2-acetyl-sn-glycerol (rxn19136; gapfilling)
ATP + 1-Alkyl-sn-glycerol <=> ADP + H+ + 1-Alkyl-sn-glycerol-3-phosphates (rxn19137; gapfilling)
1-ACYL-GLYCERONE-3-PHOSPHATE + Long-chain-alcohols <=> H+ + 1-alkyl-glycerone 3-phosphate + Long-Chain-Carboxylates (rxn19138; gapfilling)
L-Amino-Acids <=> D-Amino-Acids (rxn19158; gapfilling)
H2O + H+ + N-Acylated-Amino-Acids <=> Carboxylates + L-Amino-Acids (rxn19160; gapfilling)
Acetyl-CoA + Deoxystreptamine-Antib <=> CoA + H+ + N3-Acetal-deoxystreptamine-antib (rxn19163; gapfilling)
NAD + 1-Aminopropan-2-ol <=> NADH + H+ + Aminoacetone (rxn19164; gapfilling)
Maltose + Amylotriose <=> beta-D-Glucose + Maltotetraose (rxn19167; gapfilling)
NADP + 2 Vitamin B12r => NADPH + 2 Aquacobalamin (rxn19172; gapfilling)
NAD + 2 Vitamin B12r => NADH + 2 Aquacobalamin (rxn19173; gapfilling)
D-Arabinonate => H2O + 2-Dehydro-3-deoxy-D-pentonate (rxn19174; gapfilling)
L-ARABINOSE <=> L-Ribulose (rxn19175; gapfilling)
O2 + Arachidonate => (6E,8Z,11Z,14Z)-(5s)-5-hydroperoxycosa-6,8,11,14-tetraenoate (rxn19176; gapfilling)
Acetyl-CoA + 2-Arylethylamines <=> CoA + H+ + N-Acetyl-2-Arylethylamines (rxn19179; gapfilling)
ATP + L-Arginine + ARG-tRNAs <=> PPi + AMP + H+ + Charged-ARG-tRNAs (rxn19182; gapfilling)
Charged-ARG-tRNAs + General-Protein-Substrates <=> ARG-tRNAs + Protein-L-Arginines (rxn19183; gapfilling)
NADP + Aryl-Alcohol <=> NADPH + H+ + Aryl-Aldehyde (rxn19185; gapfilling)
NAD + Aryl-Alcohol <=> NADH + H+ + Aryl-Aldehyde (rxn19186; gapfilling)
NADP + PPi + AMP + Aryl-Aldehyde <=> ATP + NADPH + Aromatic-Acid (rxn19188; gapfilling)
H2O + NAD + Aryl-Aldehyde <=> NADH + H+ + Aromatic-Acid (rxn19189; gapfilling)
H2O + O2 + Aryl-Aldehyde <=> H2O2 + Aromatic-Acid (rxn19190; gapfilling)
3-phosphoadenylylsulfate + Aryl-Alcohol <=> Adenosine 3-5-bisphosphate + Aryl-sulfates (rxn19194; gapfilling)
5 H+ + Aryl-Amines + UDP-GLUCOSE <=> UDP + N-D-Glucosylarylamine (rxn19195; gapfilling)
Acetyl-CoA + 5 H+ + Aryl-Amines <=> CoA + N-Acetylarylamine (rxn19196; gapfilling)
3-phosphoadenylylsulfate + All-Amines <=> Adenosine 3-5-bisphosphate + Sulfamates (rxn19197; gapfilling)
H2O + N-Formyl-L-kynurenine => Formate + H+ + Kynurenine (rxn19202; gapfilling)
PPi + L-Ascorbate <=> Phosphate + 2-phospho-L-ascorbate (rxn19205; gapfilling)
L-Ascorbate + Acetylphosphate <=> Acetate + 2-phospho-L-ascorbate (rxn19206; gapfilling)
ATP + L-Ascorbate => ADP + 2-phospho-L-ascorbate (rxn19207; gapfilling)
ATP + L-Asparagine + ASN-tRNAs <=> PPi + AMP + 2 H+ + Charged-ASN-tRNAs (rxn19209; gapfilling)
Glyoxalate + L-Asparagine <=> Glycine + 2-Oxosuccinamate (rxn19210; gapfilling)
ATP + L-Aspartate + ASP-tRNAs <=> PPi + AMP + H+ + Charged-ASP-tRNAs (rxn19211; gapfilling)
3-oxo-delta4-cholyl-CoA => H2O + 3-oxo-delta4,6-cholyl-CoA (rxn19214; gapfilling)
NADH + H+ + 3-oxo-delta4-deoxycholyl-CoA => NAD + 3-oxo-deoxycholyl-CoA (rxn19215; gapfilling)
NADH + H+ + 3-oxo-delta4,6-cholyl-CoA <=> NAD + 3-oxo-delta4-deoxycholyl-CoA (rxn19216; gapfilling)
NADH + H+ + 3-oxo-delta4-cholyl-CoA => NAD + 3-oxo-choloyl-CoA (rxn19220; gapfilling)
Bilirubin + NAD-P-OR-NOP <=> H+ + Biliverdin + NADH-P-OR-NOP (rxn19234; gapfilling)
ATP + H2CO3 + BCCP-dimers <=> ADP + Phosphate + H+ + Carboxybiotin-BCCP (rxn19235; gapfilling)
ATP + BIOT + BCCP-monomers <=> PPi + AMP + BCCP-biotin-monomers (rxn19236; gapfilling)
O2 + 3-Phenylcatechol => H+ + 2-hydroxy-6-oxo-6-phenyl-2,4-hexadienoate (rxn19238; gapfilling)
CoA + Butanal + NAD-P-OR-NOP <=> H+ + Butyryl-CoA + NADH-P-OR-NOP (rxn19244; gapfilling)
ATP + CoA + Carboxylates <=> PPi + AMP + H+ + ACYL-COA (rxn19245; gapfilling)
ATP + CoA + Nervonic acid => PPi + AMP + Nervonoyl-CoA (rxn19246; gapfilling)
Butyryl-CoA + ETF-Oxidized <=> Crotonyl-CoA + ETF-Reduced (rxn19247; gapfilling)
H2O + CO + Acceptor <=> CO2 + Donor-H2 (rxn19251; gapfilling)
NADP + Secondary-Alcohols <=> NADPH + H+ + LONG-CHAIN-KETONE (rxn19252; gapfilling)
2 L-1-PHOSPHATIDYL-GLYCEROL <=> Glycerol + CARDIOLIPIN (rxn19256; gapfilling)
D-Carnitine <=> Carnitine (rxn19262; gapfilling)
S-Adenosyl-L-methionine + L-Dopa <=> S-Adenosyl-homocysteine + H+ + 3-O-methyldopa (rxn19266; gapfilling)
H2O + Acetyl-CoA + tetrahydrosarcinapterin + 2 Oxidized-ferredoxins => CoA + CO2 + 2 H+ + 5-Methyl-H4SPT + 2 Reduced-ferredoxins (rxn19267; gapfilling)
H2O + CDPDIACYLGLYCEROL <=> CMP + 2 H+ + L-PHOSPHATIDATE (rxn19268; gapfilling)
CTP + H+ + L-PHOSPHATIDATE <=> PPi + CDPDIACYLGLYCEROL (rxn19270; gapfilling)
CTP + H+ + dipalmitoyl phosphatidate <=> PPi + CDP-1,2-dipalmitoylglycerol (rxn19272; gapfilling)
CDP + Red-Thioredoxin => H2O + dCDP + Ox-Thioredoxin (rxn19277; gapfilling)
GDP-glucose + CELLULOSE <=> GDP + 1-4-beta-D-Glucan (rxn19280; gapfilling)
H2O + Ceramides <=> Sphingoid + Carboxylates (rxn19281; gapfilling)
H2O + Phytoceramides <=> Phytosphingosine + Carboxylates (rxn19282; gapfilling)
CDPcholine + Ceramides <=> CMP + H+ + Sphingomyelins (rxn19283; gapfilling)
H+ + Ceramides + UDP-GLUCOSE <=> UDP + Glucosyl-Ceramides (rxn19284; gapfilling)
ATP + Ceramides <=> ADP + H+ + Ceramide phosphate (rxn19285; gapfilling)
H2O + Sulfatide <=> Sulfate + H+ + A-GALACTOSYLCERAMIDE (rxn19286; gapfilling)
Choline + Acceptor <=> Betaine aldehyde + Donor-H2 (rxn19288; gapfilling)
S-Adenosyl-L-methionine + Protein-Glutamates <=> S-Adenosyl-homocysteine + protein-L-glutamate-O4-methyl-ester (rxn19292; gapfilling)
H2O + Chitobiose <=> Acetate + 2-(acetylamino)-4-O-(2-amino-2-deoxy-beta-D-glucopyranosyl)-2-deoxy-beta-D-glucopyranose (rxn19294; gapfilling)
H2O2 + 2 H+ + Cl- + RH <=> 2 H2O + Chlorides (rxn19300; gapfilling)
3-phosphoadenylylsulfate + Chondroitin-N-acetyl-galactosamines <=> Adenosine 3-5-bisphosphate + H+ + CHONDROITIN-4-SULFATE (rxn19304; gapfilling)
3-phosphoadenylylsulfate + Chondroitin-N-acetyl-galactosamines <=> Adenosine 3-5-bisphosphate + H+ + Chondroitin-GalNAc-6S (rxn19306; gapfilling)
Chondroitin-D-glucuronates <=> DERMATAN-L-IDURONATE (rxn19308; gapfilling)
NADP + ACYL-COA <=> NADPH + H+ + CIS-D2-ENOYL-COA (rxn19311; gapfilling)
ATP + Acetate + DEACETYL-CITRATE-LYASE <=> PPi + AMP + CITRATE-LYASE (rxn19313; gapfilling)
6 H2O + CITRATE-LYASE <=> 6 Acetate + DEACETYL-CITRATE-LYASE (rxn19314; gapfilling)
Citrate-Lyase-Citryl-Forms <=> Oxaloacetate + CITRATE-LYASE (rxn19315; gapfilling)
Citrate + CITRATE-LYASE <=> Acetate + Citrate-Lyase-Citryl-Forms (rxn19317; gapfilling)
H2 + coenzyme F420-2 <=> Reduced coenzyme F420 (rxn19324; gapfilling)
NAD + 4-carboxybenzyl alcohol <=> NADH + H+ + 4-carboxybenzaldehyde (rxn19325; gapfilling)
O2 + 2 H+ + Corticosterone + Reduced-ferredoxins => H2O + 18-Hydroxycorticosterone + Oxidized-ferredoxins (rxn19326; gapfilling)
gamma-butyrobetaine + Acceptor <=> 4-(Trimethylammonio)but-2-enoate + Donor-H2 (rxn19328; gapfilling)
H2O + crotonobetainyl-CoA => CoA + H+ + 4-(Trimethylammonio)but-2-enoate (rxn19330; gapfilling)
Cyclohexanone + Acceptor <=> Cyclohex-2-enone + Donor-H2 (rxn19334; gapfilling)
H2O + Cyclodextrins <=> Maltodextrins (rxn19335; gapfilling)
H2O + NAD + 4-carboxybenzaldehyde <=> NADH + 2 H+ + Terephthalate (rxn19342; gapfilling)
L-Cysteine + O-Phospho-L-homoserine <=> Phosphate + L-Cystathionine (rxn19343; gapfilling)
Acetyl-CoA + L-Serine + H2S => CoA + Acetate + L-Cysteine (rxn19345; gapfilling)
H2O + L-Cystathionine <=> L-Cysteine + L-Homoserine (rxn19346; gapfilling)
ATP + L-Cysteine + CYS-tRNAs <=> PPi + AMP + H+ + Charged-CYS-tRNAs (rxn19348; gapfilling)
H2O + S-Substituted-L-Cysteines <=> NH3 + Pyruvate + Thiols (rxn19349; gapfilling)
H2O + Cystine <=> NH3 + Pyruvate + Thiocysteine (rxn19350; gapfilling)
NAD + 2 L-Cysteine <=> NADH + H+ + Cystine (rxn19351; gapfilling)
Acceptor + Cytochromes-B-Reduced <=> Cytochromes-B + Donor-H2 (rxn19352; gapfilling)
Cytochromes-B-Reduced <=> Reduced-Cytochromes-o (rxn19353; gapfilling)
O2 + 2 H+ + Cytochromes-D-Reduced <=> H2O + Cytochromes-D (rxn19354; gapfilling)
Cytochromes-B-Reduced + Cytochromes-D <=> Cytochromes-B + Cytochromes-D-Reduced (rxn19355; gapfilling)
NADH + 2 FERRICYTOCHROME-B5 <=> NAD + H+ + 2 FERROCYTOCHROME-B5 (rxn19356; gapfilling)
O2 + 4 H+ + 4 Cytochromes-C-Reduced => 2 H2O + 4 Cytochromes-C-Oxidized (rxn19357; gapfilling)
H2O2 + 2 H+ + 2 Cytochromes-C-Reduced => 2 H2O + 2 Cytochromes-C-Oxidized (rxn19360; gapfilling)
2 H2 + Cytochromes-c3-Oxidized <=> 4 H+ + Cytochromes-c3-Reduced (rxn19361; gapfilling)
N6-Alkylaminopurine + UDP-GLUCOSE <=> UDP + H+ + N6-Alkylaminopurine-glucoside (rxn19362; gapfilling)
D-Lactate + Acceptor <=> Pyruvate + Donor-H2 (rxn19363; gapfilling)
Acetyl-CoA + D-Amino-Acids <=> CoA + H+ + N-Acetyl-D-amino acid (rxn19364; gapfilling)
H2O + O2 + D-Amino-Acids <=> NH3 + H2O2 + 2-Oxo-carboxylates (rxn19365; gapfilling)
ATP + D-ARABINOSE => ADP + H+ + D-Arabinose5-phosphate (rxn19366; gapfilling)
NAD + D-ARABINOSE <=> NADH + H+ + D-Arabinono-1,4-lactone (rxn19367; gapfilling)
D-Glutamate + D-Glutamine => NH3 + gamma-glutamyl-D-glutamate (rxn19370; gapfilling)
D-Lactate + 2 Cytochromes-C-Oxidized <=> Pyruvate + 2 H+ + 2 Cytochromes-C-Reduced (rxn19372; gapfilling)
Sorbitol + Acceptor <=> L-Sorbose + Donor-H2 (rxn19380; gapfilling)
H2O + Acceptor + D-Amino-Acids <=> NH3 + H+ + 2-Oxo-carboxylates + Donor-H2 (rxn19383; gapfilling)
H2O + D-Alanine + ETR-Quinones <=> NH3 + Pyruvate + ETR-Quinols (rxn19385; gapfilling)
D-ribulose-1-P <=> Glycerone-phosphate + Glycolaldehyde (rxn19443; gapfilling)
D-ARABINOSE <=> D-Ribulose (rxn19444; gapfilling)
ATP + D-Ribulose => ADP + H+ + D-ribulose-1-P (rxn19445; gapfilling)
dATP + Depurinated-DNA <=> Deoxyribose triphosphate + DNA-N (rxn19446; gapfilling)
H2O + D-carnitinyl-CoA => CoA + H+ + D-Carnitine (rxn19447; gapfilling)
cis-1,2-Dichloroethene + Donor-H2 <=> H+ + Cl- + Chloroethylene + Acceptor (rxn19450; gapfilling)
2-Dehydro-D-gluconate + Acceptor <=> 2,5-diketo-D-gluconate + Donor-H2 (rxn19452; gapfilling)
Deoxycytidine + Nucleoside-Triphosphates <=> H+ + dCMP + Nucleoside-Diphosphates (rxn19454; gapfilling)
Phosphate + Deoxyguanosine <=> Guanine + DEOXY-RIBOSE-1P (rxn19455; gapfilling)
O2 + CPD-9973 + Donor-H2 <=> H2O + Acceptor + EIF5A-HYPUSINE (rxn19456; gapfilling)
Phosphate + Deoxyinosine <=> HYXN + DEOXY-RIBOSE-1P (rxn19457; gapfilling)
ATP + H+ + Deoxy-Ribonucleoside-Monophosphates <=> ADP + Deoxy-Ribonucleoside-Diphosphates (rxn19458; gapfilling)
DEOXY-RIBOSE-5P <=> Acetaldehyde + Glyceraldehyde3-phosphate (rxn19461; gapfilling)
H2O + Iso-Cit <=> Phosphate + isocitrate-dehydrogenase (rxn19463; gapfilling)
H2O + Sphinganine 1-phosphate <=> Phosphate + DIHYDRO-SPHINGOSINE (rxn19467; gapfilling)
1,2-Diacyl-sn-glycerol + ACYL-COA <=> CoA + Triacylglycerols (rxn19468; gapfilling)
ATP + 1,2-Diacyl-sn-glycerol <=> ADP + H+ + L-PHOSPHATIDATE (rxn19470; gapfilling)
Acetyl-CoA + Aliphatic-Alpha-Omega-Diamines <=> CoA + H+ + Aliphatic-N-Acetyl-Diamines (rxn19472; gapfilling)
2-Oxoglutarate + Aliphatic-Alpha-Omega-Diamines <=> L-Glutamate + Aliphatic-Omega-Amino-Aldehydes (rxn19473; gapfilling)
H2O + trans-2-Chlorodienelactone => H+ + 2-Chloromaleylacetate (rxn19477; gapfilling)
Acetyl-CoA + 13-[O(2')-beta-D-glucopyranosyl-beta-D-glucopyranosyloxy]docosanoate O(6'')-acetate => CoA + 13-[O(2')-beta-D-glucopyranosyl-beta-D-glucopyranosyloxy]docosanoate O(6'),O(6'')-diacetate (rxn19482; gapfilling)
H2O + 13-[O(2')-beta-D-glucopyranosyl-beta-D-glucopyranosyloxy]docosanoate O(6'),O(6'')-diacetate => Acetate + H+ + 13-[O(2')-beta-D-glucopyranosyl-beta-D-glucopyranosyloxy]docosanoate O(6'')-acetate (rxn19484; gapfilling)
S-Dihydroorotate + ETR-Quinones <=> Orotate + ETR-Quinols (rxn19489; gapfilling)
DIOH-ISOVALERATE => H2O + 3-Methyl-2-oxobutanoate (rxn19544; gapfilling)
DMSO + Menaquinols <=> H2O + Methyl sulfide + Menaquinones (rxn19546; gapfilling)
H2O + Dimethylglycine + ETF-Oxidized <=> Formaldehyde + Sarcosine + ETF-Reduced (rxn19567; gapfilling)
ATP + NH3 + DIPHTINE <=> ADP + Phosphate + H+ + DIPHTHAMIDE (rxn19570; gapfilling)
H2O + N6-O-disulfo-D-glucosamine => Sulfate + H+ + N-sulfo-D-glucosamine (rxn19571; gapfilling)
D-Lactate + ETR-Quinones <=> Pyruvate + ETR-Quinols (rxn19575; gapfilling)
H+ + 1-4-Dihydroxy-2-naphthoate + Farnesylfarnesylgeraniol => CO2 + PPi + 2-Demethylmenaquinol 8 (rxn19630; gapfilling)
Deoxy-Ribonucleoside-Triphosphates <=> PPi (rxn19632; gapfilling)
NAD + DNA-N <=> AMP + Nicotinamide ribonucleotide (rxn19635; gapfilling)
CTP + DOLICHOL => H+ + CDP + DOLICHOLP (rxn19636; gapfilling)
Palmitoyl-CoA + DOLICHOL => CoA + Dolichyl palmitate (rxn19638; gapfilling)
H2O + DOLICHOLP <=> Phosphate + DOLICHOL (rxn19639; gapfilling)
Phosphate + H+ + DOLICHOLP => H2O + Dolichyl diphosphate (rxn19640; gapfilling)
dTDP-4-oxo-6-deoxy-D-glucose <=> dTDP-4-oxo-L-rhamnose (rxn19641; gapfilling)
NADP + dTDP-rhamnose <=> NADPH + H+ + dTDP-4-oxo-L-rhamnose (rxn19642; gapfilling)
NADH + H+ + dTDP-4-oxo-6-deoxy-D-glucose <=> NAD + dTDP-rhamnose (rxn19644; gapfilling)
NAD + Saturated-Fatty-Acyl-ACPs <=> NADH + H+ + trans-2,3-Dehydroacyl-[acyl-carrier protein] (rxn19651; gapfilling)
NADP + Saturated-Fatty-Acyl-ACPs <=> NADPH + H+ + trans-2,3-Dehydroacyl-[acyl-carrier protein] (rxn19653; gapfilling)
L-3-HYDROXYACYL-COA <=> H2O + TRANS-D2-ENOYL-COA (rxn19657; gapfilling)
Estradiol + NAD-P-OR-NOP <=> H+ + Estrone + NADH-P-OR-NOP (rxn19675; gapfilling)
O2 + Estradiol + Donor-H2 <=> H2O + 6beta-Hydroxyestradiol-17beta + Acceptor (rxn19679; gapfilling)
NADH + H+ + ETF-Oxidized <=> NAD + ETF-Reduced (rxn19680; gapfilling)
CDPethanolamine + 1,2-Diacyl-sn-glycerol <=> CMP + H+ + L-1-PHOSPHATIDYL-ETHANOLAMINE (rxn19681; gapfilling)
O2 + L-Ascorbate + H+ + 1-Aminocyclopropane-1-carboxylate <=> 2 H2O + CO2 + HCN + Dehydroascorbate + Ethylene (rxn19682; gapfilling)
FeS-Proteins + Red-FADH2-Flavoproteins <=> 2 H+ + FeS-Proteins-Reduced + Ox-FAD-Flavoproteins (rxn19687; gapfilling)
NADH-P-OR-NOP + Ox-FAD-Flavoproteins <=> H+ + NAD-P-OR-NOP + Red-FADH2-Flavoproteins (rxn19688; gapfilling)
S-Adenosyl-L-methionine + Fatty-Acids <=> S-Adenosyl-homocysteine + Fatty-Acid-Methyl-Esters (rxn19692; gapfilling)
2 NADPH + Acetyl-CoA + 2 H+ + Malonyl-CoA <=> 2 NADP + 2 CoA + CO2 + Long-Chain-Fatty-Acids (rxn19693; gapfilling)
2 NADH + 2 NADPH + Acetyl-CoA + 4 H+ + Malonyl-CoA <=> 2 NAD + 2 NADP + CoA + CO2 + Fatty-Acyl-CoA (rxn19694; gapfilling)
NADPH + H+ + GDP-4-keto-6-L-deoxygalactose <=> NADP + GUANOSINE_DIPHOSPHATE_FUCOSE (rxn19696; gapfilling)
Oxidized-nitrogenase-reductases + 8 Reduced-ferredoxins <=> 8 Oxidized-ferredoxins + Reduced-nitrogenase-reductases (rxn19697; gapfilling)
16 ATP + Oxidized-nitrogen-reductases + Reduced-nitrogenase-reductases <=> 16 ADP + 16 Phosphate + Oxidized-nitrogenase-reductases + Reduced-nitrogen-reductases (rxn19699; gapfilling)
H2O + Sulfite + 2 Fe+3 => Sulfate + 3 H+ + 2 Fe+2 (rxn19702; gapfilling)
NADPH + Oxidized-flavodoxins => NADP + H+ + Reduced-flavodoxins (rxn19704; gapfilling)
Luteolin + UDP-GLUCOSE <=> UDP + Luteolin 7-O-glucoside (rxn19706; gapfilling)
Flavonols + UDP-GLUCOSE <=> UDP + Flavonol-3-O-B-D-Glucosides (rxn19708; gapfilling)
FeS-Proteins + Red-FMNH2-Flavoproteins <=> 2 H+ + FeS-Proteins-Reduced + Ox-FMN-Flavoproteins (rxn19709; gapfilling)
NADH-P-OR-NOP + Ox-FMN-Flavoproteins <=> H+ + NAD-P-OR-NOP + Red-FMNH2-Flavoproteins (rxn19710; gapfilling)
FMNH2 + NAD-P-OR-NOP <=> FMN + H+ + NADH-P-OR-NOP (rxn19711; gapfilling)
ATP + Formate + Dihydrofolate <=> ADP + Phosphate + 10-Formyldihydrofolates (rxn19715; gapfilling)
H2O + Acceptor + Formyl-methanofurans <=> CO2 + 4 H+ + Donor-H2 + Methanofurans (rxn19729; gapfilling)
NADP + D-Fructose <=> NADPH + H+ + 5-Dehydro-D-fructose (rxn19732; gapfilling)
D-Fructose + Acceptor <=> 5-Dehydro-D-fructose + Donor-H2 (rxn19733; gapfilling)
H+ + D-Fructose + Protein-3-phospho-L-histidines <=> D-fructose-1-phosphate + Protein-Histidines (rxn19734; gapfilling)
5-formyl-H4SPT + Methanofurans => H+ + tetrahydrosarcinapterin + Formyl-methanofurans (rxn19735; gapfilling)
L-Fucose <=> L-Fuculose (rxn19738; gapfilling)
ATP + L-Fucose => ADP + H+ + L-Fucose 1-phosphate (rxn19739; gapfilling)
Acetyl-CoA + Beta-D-Galactosides <=> CoA + 6-Acetyl-Beta-D-Galactosides (rxn19743; gapfilling)
2 H2O + D-Galactosyl-12-diacyl-glycerols <=> Galactosylglycerol + 2 Carboxylates (rxn19744; gapfilling)
2 D-Galactosyl-12-diacyl-glycerols <=> ACYL1-6GALBETA1-3ACYL2GRO + MONO-BETA-D-GALACTOSYLACYLGLYCEROL (rxn19745; gapfilling)
L-Galactono-1,4-lactone + 2 Cytochromes-C-Oxidized <=> L-Ascorbate + 3 H+ + 2 Cytochromes-C-Reduced (rxn19746; gapfilling)
GUANOSINE_DIPHOSPHATE_FUCOSE + Lactotetraosylceramides <=> GDP + H+ + III2-a-Fucosyllactotetraosylceramides (rxn19748; gapfilling)
B-D-Gal-14-B-D-NAcGln-Glglycopeptides + GUANOSINE_DIPHOSPHATE_FUCOSE <=> GDP + H+ + CPD-8594 (rxn19749; gapfilling)
H2O + A-GALACTOSYLCERAMIDE <=> beta D-Galactose + Ceramides (rxn19750; gapfilling)
3-phosphoadenylylsulfate + A-GALACTOSYLCERAMIDE <=> Adenosine 3-5-bisphosphate + H+ + Sulfatide (rxn19751; gapfilling)
D-Galactose 1-phosphate + UDP-GLUCOSE <=> UDP-galactose + Glucose-1-phosphate (rxn19753; gapfilling)
5-L-GLUTAMYL-L-AMINO-ACID <=> 5-Oxoproline + L-2-AMINO-ACID (rxn19757; gapfilling)
5-L-GLUTAMYL-PEPTIDE + Amino-Acids-20 <=> 5-L-GLUTAMYL-L-AMINO-ACID + Peptides (rxn19758; gapfilling)
UDP-galactose + CPD-1100 <=> UDP + H+ + CPD-7188 (rxn19760; gapfilling)
Phosphate + Glyceraldehyde3-phosphate + NAD-P-OR-NOP <=> H+ + 1,3-Bisphospho-D-glycerate + NADH-P-OR-NOP (rxn19761; gapfilling)
Glycine + H+ + PROTEIN-LIPOYLLYSINE <=> CO2 + AMINOMETHYLDIHYDROLIPOYL-GCVH (rxn19764; gapfilling)
Tetrahydrofolate + AMINOMETHYLDIHYDROLIPOYL-GCVH <=> NH3 + 5-10-Methylenetetrahydrofolate + DIHYDROLIPOYL-GCVH (rxn19766; gapfilling)
H2O + GDP-mannose => GDP + H+ + MANNOSE (rxn19770; gapfilling)
GDP + Red-Thioredoxin => H2O + dGDP + Ox-Thioredoxin (rxn19771; gapfilling)
ATP + H2CO3 + trans-Geranyl-CoA <=> ADP + Phosphate + H+ + Isohexenyl-glutaconyl-CoA (rxn19772; gapfilling)
UDP-N-acetylglucosamine + di-trans,poly-cis-Undecaprenyl phosphate <=> UMP + Undecaprenyl diphospho N-acetyl-glucosamine (rxn19774; gapfilling)
UTP + H+ + Glucose-1-phosphate <=> PPi + UDP-GLUCOSE (rxn19777; gapfilling)
beta-D-Glucose + Ubiquinones <=> Gluconolactone + Ubiquinols (rxn19778; gapfilling)
beta-D-Glucose <=> D-Fructose (rxn19794; gapfilling)
GLCN + Acceptor <=> 2-Dehydro-D-gluconate + Donor-H2 (rxn19795; gapfilling)
GLCN + NAD-P-OR-NOP <=> H+ + 5-Dehydrogluconate + NADH-P-OR-NOP (rxn19797; gapfilling)
ATP + GLUM => ADP + H+ + D-Glucosamine phosphate (rxn19800; gapfilling)
Acetyl-CoA + GLUM <=> CoA + H+ + N-Acetyl-D-glucosamine (rxn19801; gapfilling)
beta-D-Glucose + NAD-P-OR-NOP <=> H+ + Gluconolactone + NADH-P-OR-NOP (rxn19810; gapfilling)
H2O + Glucose-1-phosphate <=> Phosphate + D-Glucose (rxn19811; gapfilling)
2 Glucose-1-phosphate <=> beta-D-Glucose + D-glucose-1,6-biphosphate (rxn19813; gapfilling)
beta-D-Glucose + Acceptor <=> Gluconolactone + Donor-H2 (rxn19815; gapfilling)
Sucrose + Acceptor <=> 3-Ketosucrose + Donor-H2 (rxn19816; gapfilling)
H2O + Glucosyl-Cermaides <=> beta-D-Glucose + Ceramides (rxn19817; gapfilling)
GLUCURONATE <=> FRUCTURONATE (rxn19820; gapfilling)
ATP + GLUCURONATE => ADP + H+ + 1-Phospho-alpha-D-glucuronate (rxn19822; gapfilling)
PPi + AMP + H+ + Charged-GLT-tRNAs => ATP + L-Glutamate + GLT-tRNAs (rxn19824; gapfilling)
H2O + L-Glutamate + NAD-P-OR-NOP <=> NH3 + 2-Oxoglutarate + H+ + NADH-P-OR-NOP (rxn19826; gapfilling)
2 L-Glutamate + 2 Oxidized-ferredoxins <=> 2-Oxoglutarate + L-Glutamine + 2 H+ + 2 Reduced-ferredoxins (rxn19828; gapfilling)
ATP + L-Glutamine + GLN-tRNAs <=> PPi + AMP + H+ + Charged-GLN-tRNAs (rxn19832; gapfilling)
L-Glutamine + ACYL-COA <=> CoA + H+ + CPD-427 (rxn19833; gapfilling)
2 H+ + 2 e- + Ox-Glutaredoxins <=> Red-Glutaredoxins (rxn19838; gapfilling)
Glutaryl-CoA + ETF-Oxidized <=> Glutaconyl-1-CoA + ETF-Reduced (rxn19839; gapfilling)
H+ + Glutaryl-CoA + ETF-Oxidized <=> CO2 + Crotonyl-CoA + ETF-Reduced (rxn19840; gapfilling)
NADPH + 2 H+ + Charged-GLT-tRNAs => NADP + L-Glutamate1-semialdehyde + GLT-tRNAs (rxn19846; gapfilling)
Glycerol-3-phosphate + NAD-P-OR-NOP <=> H+ + Glycerone-phosphate + NADH-P-OR-NOP (rxn19848; gapfilling)
Glycerol + Acceptor <=> Glycerone + Donor-H2 (rxn19851; gapfilling)
O2 + 1-Alkyl-sn-glycerol + TETRA-H-BIOPTERIN => H2O + 1-Hydroxyalkyl-sn-glycerol + BIOPTERIN (rxn19852; gapfilling)
ATP + Glycine + GLY-tRNAs <=> PPi + AMP + H+ + Charged-GLY-tRNAs (rxn19854; gapfilling)
H2O + Glycine + 2 Cytochromes-C-Oxidized => NH3 + Glyoxalate + 2 H+ + 2 Cytochromes-C-Reduced (rxn19856; gapfilling)
Glycine + ACYL-COA <=> CoA + H+ + CPD-426 (rxn19857; gapfilling)
GLYCOGENIN + UDP-GLUCOSE <=> UDP + H+ + GLUCOSYL-GLYCOGENIN (rxn19861; gapfilling)
Glycolate + Acceptor <=> Glyoxalate + Donor-H2 (rxn19863; gapfilling)
Phosphate + Glycogens <=> Glucose-1-phosphate + CPD0-971 (rxn19864; gapfilling)
Palmitoyl-CoA + Glycoproteins <=> H2O + CoA + N-palmitoylglycoproteins (rxn19865; gapfilling)
H2O + D-Glucosaminylphosphatidylinositol <=> 2 H+ + 1-O-(2-Amino-2-deoxy-alpha-D-glucopyranosyl)-1D-myo-inositol + L-PHOSPHATIDATE (rxn19866; gapfilling)
Phosphate + Glycogens => Glucose-1-phosphate + Maltotetraose (rxn19869; gapfilling)
ATP + Glutamine-synthases <=> PPi + Adenylyl-glutamine-synthases (rxn19873; gapfilling)
H2O + GSH + L-Selenocysteine <=> Sulfate + 3 H+ + S-Glutathionyl-L-cysteine (rxn19874; gapfilling)
Phosphate + Adenylyl-glutamine-synthases <=> ADP + Glutamine-synthases (rxn19875; gapfilling)
S + H2 <=> H+ + H2S (rxn19879; gapfilling)
3 O2 + Heme + 2 H+ + 3 Donor-H2 <=> 3 H2O + CO + Biliverdin + Fe+2 + 3 Acceptor (rxn19885; gapfilling)
3-phosphoadenylylsulfate + HEPARIN-GLUCOSAMINE <=> Adenosine 3-5-bisphosphate + 2 H+ + Heparan-sulfate-D-GlcNS (rxn19888; gapfilling)
ATP + L-Histidine + HIS-tRNAs <=> PPi + AMP + 2 H+ + Charged-HIS-tRNAs (rxn19894; gapfilling)
Acetyl-CoA + L-Histidine => CoA + H+ + N-acetyl-L-histidine (rxn19895; gapfilling)
Acetyl-CoA + Histones <=> CoA + Acetylated-histones (rxn19897; gapfilling)
Homocysteine + 5-Methyltetrahydropteroyltri-L-glutamate <=> L-Methionine + tetrahydropteroyl tri-L-glutamate (rxn19900; gapfilling)
L-Homoserine => NH3 + 2-Oxobutyrate (rxn19903; gapfilling)
L-Homoserine + NAD-P-OR-NOP <=> H+ + L-Aspartate4-semialdehyde + NADH-P-OR-NOP (rxn19904; gapfilling)
H2O + Glyoxalate + Propionyl-CoA => CoA + H+ + 2-HYDROXYGLUTARIC_ACID (rxn19907; gapfilling)
H2 + Oxidized-ferredoxins => 2 H+ + Reduced-ferredoxins (rxn19908; gapfilling)
3 H2O + Trithionate + Acceptor <=> 3 Sulfite + Donor-H2 (rxn19910; gapfilling)
13(S)-HPODE => 12-Oxo-9(Z)-dodecenoic acid + hexanal (rxn19911; gapfilling)
2 H+ + (9Z,11E,14Z)-(13S)-hydroperoxyoctadeca-(9,11,14)-trienoate <=> H2O + 13(S)-EOD (rxn19913; gapfilling)
13-Hydroxydocosanoate + UDP-GLUCOSE <=> UDP + H+ + 13-beta-D-Glucosyloxydocosanoate (rxn19914; gapfilling)
GTP + 5-HYDROXY-L-LYSINE => GDP + H+ + 5-Phosphonooxy-L-lysine (rxn19916; gapfilling)
(S)-4-Hydroxymandelonitrile <=> HCN + p-Hydroxybenzaldehyde (rxn19917; gapfilling)
O2 + 2 trans-4-Hydroxy-L-proline => 2 H2O + 2 H+ + 2 3-Hydroxy-L-1-pyrroline-5-carboxylate (rxn19918; gapfilling)
Glycerate + NAD-P-OR-NOP <=> H+ + Hydroxypyruvate + NADH-P-OR-NOP (rxn19919; gapfilling)
3 H+ + Malonyl-CoA + strcoa + 2 NADH-P-OR-NOP <=> H2O + CoA + CO2 + Icosanoyl-CoA + 2 NAD-P-OR-NOP (rxn19921; gapfilling)
H2O + L-Isoleucine => NH3 + 2 H+ + 3MOP (rxn19922; gapfilling)
H2O + Inosine <=> HYXN + RIBOSE (rxn19932; gapfilling)
Fe+3 + Cytochromes-C-Reduced => Fe+2 + Cytochromes-C-Oxidized (rxn19937; gapfilling)
Maltodextrins <=> Maltotetraose (rxn19938; gapfilling)
Isoflavones + UDP-GLUCOSE <=> UDP + Isoflavone-7-O-B-D-glucosides (rxn19947; gapfilling)
ATP + L-Isoleucine + ILE-tRNAs <=> PPi + AMP + H+ + Charged-ILE-tRNAs (rxn19948; gapfilling)
CoA + BCAA-dehydrogenase-3MB-DH-lipoyl => Isovaleryl-CoA + BCAA-dehydrogenase-DH-lipoyl (rxn19952; gapfilling)
H2O + Isopentenyldiphosphate + NAD-P-OR-NOP <=> H+ + 1-Hydroxy-2-methyl-2-butenyl 4-diphosphate + NADH-P-OR-NOP (rxn19954; gapfilling)
3-phosphoadenylylsulfate + KERATAN <=> Adenosine 3-5-bisphosphate + KERATAN-6-SULFATE (rxn19960; gapfilling)
Acetyl-CoA + Saturated-Fatty-Acyl-CoA <=> CoA + 3-KETOACYL-COA (rxn19961; gapfilling)
NADP + alpha-D-Glucose <=> NADPH + H+ + 3-dehydro-alpha-D-glucose (rxn19990; gapfilling)
ATP + beta-D-Fructose => ADP + H+ + D-fructose-1-phosphate (rxn19991; gapfilling)
CO2 + BCAA-dehydrogenase-3MB-DH-lipoyl => H+ + 4MOP + BCAA-dehydrogenase-lipoyl (rxn19992; gapfilling)
H2O + Kynurenine => L-Alanine + H+ + Anthranilate (rxn19993; gapfilling)
NADPH + O2 + H+ + Kynurenine => H2O + NADP + 3-Hydroxykynurenine (rxn19994; gapfilling)
O2 + Kynurenate + Donor-H2 <=> 7,8-Dihydro-7,8-dihydroxykynurenate + Acceptor (rxn19996; gapfilling)
L-Cysteine + HCN <=> H+ + H2S + L-3-Cyanoalanine (rxn19997; gapfilling)
H2O + NAD + L-Amino-Acids <=> NADH + NH3 + H+ + 2-Oxo-carboxylates (rxn19998; gapfilling)
H2O + O2 + Amino-Acids-20 <=> NH3 + H2O2 + 2-Oxo-carboxylates (rxn19999; gapfilling)
ATP + L-ARABINOSE => ADP + H+ + beta-L-Arabinose 1-phosphate (rxn20000; gapfilling)
L-Arabinonate => H2O + 2-dehydro-3-deoxy-L-arabinonate (rxn20001; gapfilling)
NAD + L-ARABINOSE <=> NADH + H+ + L-Arabinono-1,4-lactone (rxn20002; gapfilling)
O2 + L-Gulonolactone => H2O2 + L-xylo-hex-3-ulono-1,4-lactone (rxn20008; gapfilling)
L-Lactate + 2 Cytochromes-C-Oxidized <=> Pyruvate + 2 H+ + 2 Cytochromes-C-Reduced (rxn20010; gapfilling)
L-Lactate + Acceptor <=> Pyruvate + Donor-H2 (rxn20011; gapfilling)
H2O + 2-Oxosuccinamate => NH3 + Oxaloacetate (rxn20013; gapfilling)
L-Pipecolate + Acceptor <=> H+ + delta1-Piperideine-6-L-carboxylate + Donor-H2 (rxn20014; gapfilling)
NAD + Threonate <=> NADH + H+ + 3-dehydro-L-threonate (rxn20017; gapfilling)
Propionyl-CoA + D-Lactate <=> Propionate + D-lactoyl-CoA (rxn20020; gapfilling)
LACT + Acceptor <=> 3-Ketolactose + Donor-H2 (rxn20021; gapfilling)
H+ + LACT + Protein-3-phospho-L-histidines <=> Lactose-6-phosphate + Protein-Histidines (rxn20022; gapfilling)
D-lactoyl-CoA <=> H2O + Acrylyl-CoA (rxn20023; gapfilling)
ATP + CoA + Carnitine => PPi + AMP + Carnitinyl-CoA (rxn20027; gapfilling)
ATP + L-Leucine + LEU-tRNAs <=> PPi + AMP + H+ + Charged-LEU-tRNAs (rxn20029; gapfilling)
Charged-LEU-tRNAs + General-Protein-Substrates <=> L-leucyl-protein + tRNA-Holder (rxn20030; gapfilling)